araf (ZFIN:ZDB-GENE-050102-2)
GO-CAM causal activity model. Organism: Danio rerio.

Annotated activities:
- araf has SMAD binding [direct assay: PMID 23591895]
- araf acts causally upstream of or within negative regulation of SMAD protein signal transduction [direct assay: PMID 23591895]
- araf acts causally upstream of or within negative regulation of nodal signaling pathway [direct assay: PMID 23591895]